Eif3b (MGI:MGI:106478)
Organism: Mus musculus
Type: Gene Ontology causal activity model

Other statements:
- Eif3b (part of eukaryotic translation initiation factor 3 complex, eIF3m) [direct assay: PMID 24003236]